Organism: Homo sapiens

Regulation collected from pathway and interaction resources:
- Signalling regulators without a cited paper, each activates [this complex]: MYD88, MYD88+TIRAP [KEGG-MEDICUS]

Intercellular roles and location: intracellular, receptor

Target: IRAK1+IRAK4
Identifier: complex of P51617_Q9NWZ3